Pathway: menaquinone biosynthesis
Organism: Pseudomonas syringae pv. tomato (strain ATCC BAA-871 / DC3000)

Class: Quinol/quinone metabolism

Sub-pathway: menaquinol from 1,4-dihydroxy-2-naphthoate
Step 2 of 2: Ubiquinone/menaquinone biosynthesis C-methyltransferase UbiE, gene ubiE (PSPTO_5150), UniProt Q87UZ2, EC 2.1.1.163, 2.1.1.201
  a 2-demethylmenaquinol + S-adenosyl-L-methionine = a menaquinol + S-adenosyl-L-homocysteine + H(+) [RHEA:42640]
  a 2-methoxy-6-(all-trans-polyprenyl)benzene-1,4-diol + S-adenosyl-L-methionine = a 5-methoxy-2-methyl-3-(all-trans-polyprenyl)benzene-1,4-diol + S-adenosyl-L-homocysteine + H(+) [RHEA:28286]
  Evidence for the pathway: by sequence model
